L-leucine biosynthesis in Caldanaerobacter subterraneus subsp. tengcongensis (strain DSM 15242 / JCM 11007 / NBRC 100824 / MB4) (Thermoanaerobacter tengcongensis)

Class: Amino-acid biosynthesis

Sub-pathway: L-leucine from 3-methyl-2-oxobutanoate
Step 1 of 4: 2-isopropylmalate synthase 1, gene leuA1 (TTE0016), UniProt Q8RDK3, EC 2.3.3.13
  3-methyl-2-oxobutanoate + acetyl-CoA + H2O = (2S)-2-isopropylmalate + CoA + H(+) [RHEA:21524]
  Cofactors: Mn(2+)
  Location: Cytoplasm
  Evidence for the pathway: by similarity
Step 1 of 4: 2-isopropylmalate synthase 2, gene leuA2 (TTE0472), UniProt Q8RCF9, EC 2.3.3.13
  3-methyl-2-oxobutanoate + acetyl-CoA + H2O = (2S)-2-isopropylmalate + CoA + H(+) [RHEA:21524]
  Cofactors: Mn(2+)
  Location: Cytoplasm
  Evidence for the pathway: by similarity
Step 2 of 4: 3-isopropylmalate dehydratase large subunit, gene leuC (TTE0017), UniProt Q8RDK2, EC 4.2.1.33
  (2R,3S)-3-isopropylmalate = (2S)-2-isopropylmalate [RHEA:32287]
  Cofactors: [4Fe-4S] cluster
  Function: Catalyzes the isomerization between 2-isopropylmalate and 3-isopropylmalate, via the formation of 2-isopropylmaleate.
  Evidence for the pathway: by sequence model
Step 2 of 4: 3-isopropylmalate dehydratase small subunit, gene leuD (TTE0018), UniProt Q8RDK1, EC 4.2.1.33
  (2R,3S)-3-isopropylmalate = (2S)-2-isopropylmalate [RHEA:32287]
Step 3 of 4: 3-isopropylmalate dehydrogenase, gene leuB (TTE0019), UniProt Q8RDK0, EC 1.1.1.85
  (2R,3S)-3-isopropylmalate + NAD(+) = 4-methyl-2-oxopentanoate + CO2 + NADH [RHEA:32271]
  Cofactors: Mg(2+), Mn(2+)
  Location: Cytoplasm
  Function: Catalyzes the oxidation of 3-carboxy-2-hydroxy-4-methylpentanoate (3-isopropylmalate) to 3-carboxy-4-methyl-2-oxopentanoate. The product decarboxylates to 4-methyl-2 oxopentanoate.
  Evidence for the pathway: by sequence model
